MNXR205282: reaction in the MetaNetX namespace

Reaction: Delta12-Prostaglandin J2 = Prostaglandin J2
Mass and charge balanced.
Compounds:
- Delta12-Prostaglandin J2 (MNXM1371998; biggM:CE4876), C20H29O4, charge -1, SMILES CCCCC[C@H](O)CC=C1C(=O)C=C[C@@H]1CC=CCCCC(=O)[O-]
- Prostaglandin J2 (MNXM1560301; vmhM:C05957), C20H29O4, charge -1, SMILES CCCCC[C@H](O)C=C[C@H]1C(=O)C=C[C@@H]1C/C=C\CCCC(=O)[O-]

The same reaction in each source database:
- VMH HMR_1373: delta12-Prostaglandin J2 => Prostaglandin J2
- VMH RE3421M: Prostaglandin J2 => delta12-Prostaglandin J2
- VMH RE3421R: Prostaglandin J2 => delta12-Prostaglandin J2
